Fatty acid beta-oxidation in Pyricularia oryzae (strain 70-15 / ATCC MYA-4617 / FGSC 8958) (Rice blast fungus) (Magnaporthe oryzae)

Class: Lipid metabolism

Member: Delta(3,5)-Delta(2,4)-dienoyl-CoA isomerase, gene DCI1, UniProt G4NCP4, EC 5.3.3.21
  a (3E,5Z)-dienoyl-CoA => a (2E,4E)-(5,6-saturated)-dienoyl-CoA [RHEA:45240]
  Location: Cytoplasm, cytosol. Peroxisome
  Evidence for the pathway: experimental (PMID:36774535)
